Equation: AH2 + H2O2 = A + 2 H2O
Participants:
- AH2 [hydrogen donor]: CHEBI:17499; formula H2R, charge 0; SMILES [H]*[H]
- H2O2 [hydrogen peroxide]: CHEBI:16240; formula H2O2, charge 0; SMILES OO
- A [hydrogen acceptor]: CHEBI:13193; formula R, charge 0; SMILES *
- 2 x H2O [water]: CHEBI:15377; formula H2O, charge 0; SMILES O
Reaction SMILES (left to right): [H]OO[H].[H]*[H]>>*.[H]O[H].[H]O[H]
Status: approved, chemically balanced.
General form of 9 reaction(s):
- (S)-2-hydroxypropylphosphonate + H2O2 = (1R,2S)-epoxypropylphosphonate + 2 H2O (RHEA:10808)
- H2O2 + NADPH + H(+) = NADP(+) + 2 H2O (RHEA:15173)
- 2 glutathione + H2O2 = glutathione disulfide + 2 H2O (RHEA:16833)
- H2O2 + NADH + H(+) = NAD(+) + 2 H2O (RHEA:18509)
- 2 H2O2 = O2 + 2 H2O (RHEA:20309)
- 2 L-ascorbate + H2O2 = 2 monodehydro-L-ascorbate radical + 2 H2O (RHEA:30263)
- 2 (3,4-dimethoxyphenyl)methanol + H2O2 = 2 (3,4-dimethoxyphenyl)methanol radical + 2 H2O (RHEA:30271)
- methanol + H2O2 = formaldehyde + 2 H2O (RHEA:30691)
- 2 a phenolic donor + H2O2 = 2 a phenolic radical donor + 2 H2O (RHEA:56136)

Enzymes curated in Swiss-Prot (481 proteins, 440 organisms):
- Homo sapiens (Human): MB (P02144; experimental; PMID:34679218); EPX (P11678; physiological direction left-to-right; curator inference; PMID:12540536); CYGB (Q8WWM9; physiological direction left-to-right; curator inference; PMID:12359339)
- Mycobacterium tuberculosis (strain ATCC 25618 / H37Rv): katG (P9WIE5; experimental; PMID:18178143, PMID:9006925)
- Pyricularia oryzae (strain 70-15 / ATCC MYA-4617 / FGSC 8958) (Rice blast fungus) (Magnaporthe oryzae): KATG2 (A4QUT2; by sequence model); katG1 (A4R5S9; experimental; PMID:19000033)
- Acaryochloris marina (strain MBIC 11017): katG (B0C4G1; by sequence model)
- Acidiphilium cryptum (strain JF-5): katG (A5FZM1; by sequence model)
- Acidobacterium capsulatum (strain ATCC 51196 / DSM 11244 / BCRC 80197 / JCM 7670 / NBRC 15755 / NCIMB 13165 / 161): katG (C1F960; by sequence model)
- Acinetobacter baumannii (strain AB0057): katG (B7I4D5; by sequence model)
- Acinetobacter baumannii (strain AB307-0294): katG (B7H0U3; by sequence model)
- Acinetobacter baumannii (strain ACICU): katG (B2I352; by sequence model)
- Acinetobacter baumannii (strain ATCC 17978 / DSM 105126 / CIP 53.77 / LMG 1025 / NCDC KC755 / 5377): katG (A3M1S3; by sequence model)
- Acinetobacter baumannii (strain AYE): katG (B0V4K1; by sequence model)
- Aeromonas salmonicida (strain A449): katG (A4SS04; by sequence model)
- Aethia pygmaea (Whiskered auklet) (Alca pygmaea): MB (Q7LZM5; by similarity)
- Agrobacterium fabrum (strain C58 / ATCC 33970) (Agrobacterium tumefaciens (strain C58)): katG (Q7CVH1; curator inference; PMID:15033242, PMID:15321665)
- Agrobacterium tumefaciens: katG (Q9R708; by sequence model)
- Ailuropoda melanoleuca (Giant panda): MB (Q7M3C1; by similarity)
- Aliarcobacter butzleri (strain RM4018) (Arcobacter butzleri): katG (A8EV24; by sequence model)
- Alkalilimnicola ehrlichii (strain ATCC BAA-1101 / DSM 17681 / MLHE-1): katG (Q0A8G6; by sequence model)
- Alkaliphilus metalliredigens (strain QYMF): katG1 (A6TNI2; by sequence model); katG2 (A6TV07)
- Alligator mississippiensis (American alligator): MB (P02200; by similarity)
- Alteromonas mediterranea (strain DSM 17117 / CIP 110805 / LMG 28347 / Deep ecotype): katG (B4RW28; by sequence model)
- Anas poecilorhyncha (Indian spot-billed duck): MB (Q7LZM2; by similarity)
- Aotus trivirgatus (Three-striped night monkey) (Douroucouli): MB (P02151; by similarity)
- Aptenodytes forsteri (Emperor penguin): MB (P02199; by similarity)
- Archaeoglobus fulgidus (strain ATCC 49558 / DSM 4304 / JCM 9628 / NBRC 100126 / VC-16): katG (O28050; by sequence model)
- Aspergillus clavatus (strain ATCC 1007 / CBS 513.65 / DSM 816 / NCTC 3887 / NRRL 1 / QM 1276 / 107): katG (A1C8R3; by sequence model)
- Aspergillus fischeri (strain ATCC 1020 / DSM 3700 / CBS 544.65 / FGSC A1164 / JCM 1740 / NRRL 181 / WB 181) (Neosartorya fischeri): katG (A1DAL6; by sequence model)
- Aspergillus fumigatus (strain ATCC MYA-4609 / CBS 101355 / FGSC A1100 / Af293) (Neosartorya fumigata): katG (Q7Z7W6; by sequence model)
- Aspergillus fumigatus (strain CBS 144.89 / FGSC A1163 / CEA10) (Neosartorya fumigata): katG (B0YAK0; by sequence model)
- Aspergillus nidulans (strain FGSC A4 / ATCC 38163 / CBS 112.46 / NRRL 194 / M139) (Emericella nidulans): katG (Q96VT4; by sequence model)
- Aspergillus niger (strain ATCC MYA-4892 / CBS 513.88 / FGSC A1513): katG (A2Q7T1; by sequence model)
- Aspergillus oryzae (strain ATCC 42149 / RIB 40) (Yellow koji mold): katG (Q2TW34; by sequence model)
- Aspergillus terreus (strain NIH 2624 / FGSC A1156): katG (Q0CD12; by sequence model)
- Auxis rochei (Bullet tuna): mb (Q6I7B0; by similarity)
- Azoarcus olearius: katG (A1K9V0; by sequence model)
- Azorhizobium caulinodans (strain ATCC 43989 / DSM 5975 / JCM 20966 / LMG 6465 / NBRC 14845 / NCIMB 13405 / ORS 571): katG (A8IHK8; by sequence model)
- Balaena mysticetus (Bowhead whale): MB (R9RZK8; by similarity)
- Balaenoptera acutorostrata (Common minke whale) (Balaena rostrata): MB (P02179; by similarity)
- Balaenoptera borealis (Sei whale) (Pollack whale): MB (Q0KIY1; by similarity)
- Balaenoptera edeni (Pigmy Bryde's whale): MB (Q0KIY2; by similarity)
- Balaenoptera physalus (Fin whale) (Balaena physalus): MB (P02180; by similarity)
- Beijerinckia indica subsp. indica (strain ATCC 9039 / DSM 1715 / NCIMB 8712): katG (B2II34; by sequence model)
- Bison bison (American bison) (Bos bison): MB (P86873; by similarity)
- Blumeria hordei (Barley powdery mildew) (Blumeria graminis f. sp. hordei): katG (Q8X1N3; by sequence model)
- Bordetella avium (strain 197N): katG (Q2KTI4; by sequence model)
- Bos grunniens (Wild yak) (Bos mutus grunniens): MB (Q2MJN4; by similarity)
- Bos taurus (Bovine): MB (P02192; by similarity)
- Bradyrhizobium diazoefficiens (strain JCM 10833 / BCRC 13528 / IAM 13628 / NBRC 14792 / USDA 110): katG (Q89WB4; by sequence model)
- Bradyrhizobium sp. (strain BTAi1 / ATCC BAA-1182): katG (A5EQ55; by sequence model)
- Bradyrhizobium sp. (strain ORS 278): katG (A4YNR8; by sequence model)
- Bubalus bubalis (Domestic water buffalo): MB (P84997; by similarity)
- Burkholderia ambifaria (strain ATCC BAA-244 / DSM 16087 / CCUG 44356 / LMG 19182 / AMMD) (Burkholderia cepacia (strain AMMD)): katG2 (Q0B385; by sequence model); katG1 (Q0BI48; by sequence model)
- Burkholderia ambifaria (strain MC40-6): katG1 (B1YTH4; by sequence model); katG2 (B1Z5M2; by sequence model)
- Burkholderia cenocepacia (strain ATCC BAA-245 / DSM 16553 / LMG 16656 / NCTC 13227 / J2315 / CF5610) (Burkholderia cepacia (strain J2315)): katG1 (B4EE21; by sequence model); katG2 (Q4F6N6; by sequence model)
- Burkholderia cenocepacia (strain HI2424): katG2 (A0B2Q6; by sequence model); katG1 (A0K4Q2; by sequence model)
- Burkholderia cepacia (Pseudomonas cepacia): katG (Q9AP06; by sequence model)
- Burkholderia lata (strain ATCC 17760 / DSM 23089 / LMG 22485 / NCIMB 9086 / R18194 / 383): katG (Q39JF1; by sequence model)
- Burkholderia mallei (strain ATCC 23344): katG (Q62H74; by sequence model)
- Burkholderia mallei (strain NCTC 10229): katG (A2S5D5; by sequence model)
- Burkholderia mallei (strain NCTC 10247): katG (A3MPB8; by sequence model)
- Burkholderia mallei (strain SAVP1): katG (A1V0A6; by sequence model)
- Burkholderia multivorans (strain ATCC 17616 / 249): katG (A9AGE5; by sequence model)
- Burkholderia orbicola (strain AU 1054): katG2 (Q1BQP0; by sequence model); katG1 (Q1BYZ9; by sequence model)
- Burkholderia orbicola (strain MC0-3): katG1 (B1JVZ2; by sequence model); katG2 (B1K6I9; by sequence model)
- Burkholderia pseudomallei (strain 1106a): katG (A3NZ22; by sequence model)
- Burkholderia pseudomallei (strain 1710b): katG (Q3JNW6; by sequence model)
- Burkholderia pseudomallei (strain 668): katG (A3NDB2; by sequence model)
- Burkholderia pseudomallei (strain K96243): katG (Q939D2; by sequence model)
- Burkholderia thailandensis (strain ATCC 700388 / DSM 13276 / CCUG 48851 / CIP 106301 / E264): katG (Q2SZ20; by sequence model)
- Burkholderia vietnamiensis (strain G4 / LMG 22486) (Burkholderia cepacia (strain R1808)): katG1 (A4JBP6; by sequence model); katG2 (A4JPG0; by sequence model)
- Callithrix jacchus (White-tufted-ear marmoset) (Simia Jacchus): MB (P02152; by similarity)
- Canis lupus familiaris (Dog) (Canis familiaris): MB (P63113; by similarity)
- Capra hircus (Goat): MB (B7U9B5; by similarity)
- Caretta caretta (Loggerhead sea turtle): MB (P56208; by similarity)
- Castor fiber (Eurasian beaver): MB (P14396; by similarity)
- Caulobacter sp. (strain K31): katG (B0SX45; by sequence model)
- Caulobacter vibrioides (strain ATCC 19089 / CIP 103742 / CB 15) (Caulobacter crescentus): katG (O31066; by sequence model)
- Cellvibrio japonicus (strain Ueda107) (Pseudomonas fluorescens subsp. cellulosa): katG1 (B3PC77; by sequence model); katG2 (B3PEP6; by sequence model)
- Cereibacter sphaeroides (strain ATCC 17025 / ATH 2.4.3) (Rhodobacter sphaeroides): katG (A4WXS6; by sequence model)
- Cerorhinca monocerata (Rhinoceros auklet) (Alca monocerata): MB (Q7LZM4; by similarity)
- Cervus elaphus (Red deer): MB (P02191; by similarity)
- Chaetomium globosum (strain ATCC 6205 / CBS 148.51 / DSM 1962 / NBRC 6347 / NRRL 1970) (Soil fungus): katG (Q2H7U1; by sequence model)
- Channichthys rhinoceratus (Unicorn icefish): mb (Q7T044; by similarity)
- Chelativorans sp. (strain BNC1): katG (Q11KP9; by sequence model)
- Chelonia mydas (Green sea-turtle) (Chelonia agassizi): MB (P02202; by similarity)
- Chionodraco rastrospinosus (Ocellated icefish): mb (P87497; by similarity)
- Chlorobium chlorochromatii (strain CaD3): katG (Q3ATL6; by sequence model)
- Chlorobium limicola (strain DSM 245 / NBRC 103803 / 6330): katG (B3EEA0; by sequence model)
- Chlorobium phaeobacteroides (strain BS1): katG (B3EKE9; by sequence model)
- Chlorobium phaeobacteroides (strain DSM 266 / SMG 266 / 2430): katG (A1BEI1; by sequence model)
- Christiangramia forsetii (strain DSM 17595 / CGMCC 1.15422 / KT0803) (Gramella forsetii): katG (A0LZM9; by sequence model)
- Chromohalobacter israelensis (strain ATCC BAA-138 / DSM 3043 / CIP 106854 / NCIMB 13768 / 1H11) (Chromohalobacter salexigens): katG (Q1R185; by sequence model)
- Citrobacter koseri (strain ATCC BAA-895 / CDC 4225-83 / SGSC4696): katG (A8AKX8; by sequence model)
- Clostridium botulinum (strain Alaska E43 / Type E3): katG (B2V515; by sequence model)
- Clostridium botulinum (strain Eklund 17B / Type B): katG (B2TJE9; by sequence model)
- Colwellia psychrerythraea (strain 34H / ATCC BAA-681) (Vibrio psychroerythus): katG (Q486C8; by sequence model)
- Cronobacter sakazakii (strain ATCC BAA-894) (Enterobacter sakazakii): katG (A7MJS4; by sequence model)
- Ctenodactylus gundi (Northern gundi): MB (P20856; by similarity)
- Cupriavidus metallidurans (strain ATCC 43123 / DSM 2839 / NBRC 102507 / CH34) (Ralstonia metallidurans): katG (Q1LC96; by sequence model)
- Cupriavidus necator (strain ATCC 17699 / DSM 428 / KCTC 22496 / NCIMB 10442 / H16 / Stanier 337) (Ralstonia eutropha): katG (Q0K815; by sequence model)
- Cupriavidus pinatubonensis (strain JMP 134 / LMG 1197) (Cupriavidus necator (strain JMP 134)): katG2 (Q470S7; by sequence model); katG1 (Q471D2; by sequence model)
- Cyprinus carpio (Common carp): mb (P02204; by similarity)
- Danio rerio (Zebrafish) (Brachydanio rerio): cygb2 (Q575S8; physiological direction left-to-right; by similarity); mb (Q6VN46; by similarity); cygb1 (Q8UUR3; physiological direction left-to-right; by similarity)
- Dechloromonas aromatica (strain RCB): katG (Q479B7; by sequence model)
- Delphinapterus leucas (Beluga whale): MB (P83682; by similarity)
- Delphinus delphis (Short-beaked common dolphin): MB (P68276; by similarity)
- Desulfatibacillum aliphaticivorans: katG (B8FDS1; by sequence model)
- Desulfitobacterium hafniense (strain Y51): katG (Q24YU1; by sequence model)
- Desulfosudis oleivorans (strain DSM 6200 / JCM 39069 / Hxd3) (Desulfococcus oleovorans): katG (A9A0F0; by sequence model)
- Didelphis virginiana (North American opossum) (Didelphis marsupialis virginiana): MB (P02193; by similarity)
- Dinoroseobacter shibae (strain DSM 16493 / NCIMB 14021 / DFL 12): katG (A8LTG4; by sequence model)
- Dromaius novaehollandiae (Emu): MB (P86874; by similarity)
- Ectopseudomonas mendocina (strain ymp) (Pseudomonas mendocina): katG (A4XZ62; by sequence model)
- Edwardsiella tarda: katG (Q4G4B1; by sequence model)
- Elephas maximus (Indian elephant): MB (P02186; by similarity)
- Enterobacter sp. (strain 638): katG (A4WG57; by sequence model)
- Equus caballus (Horse): EPX (F6RBT1; physiological direction left-to-right; by similarity); MB (P68082; by similarity)
- Equus quagga burchellii (Burchell's zebra) (Equus burchelli): MB (P68083; by similarity)
- Erinaceus europaeus (Western European hedgehog): MB (P02156; by similarity)
- Erwinia tasmaniensis (strain DSM 17950 / CFBP 7177 / CIP 109463 / NCPPB 4357 / Et1/99): katG (B2VFG0; by sequence model)
- Erythrobacter litoralis (strain HTCC2594): katG (Q2N806; by sequence model)
- Erythrocebus patas (Red guenon) (Cercopithecus patas): MB (P68086; by similarity)
- Escherichia coli: katG (P0C8F0; by sequence model)
- Escherichia coli (strain ATCC 8739 / DSM 1576 / NBRC 3972 / NCIMB 8545 / WDCM 00012 / Crooks): katG (B1IVD5; by sequence model)
- Escherichia coli (strain K12 / DH10B): katG (B1XBA8; by sequence model)
- Escherichia coli (strain K12): katG (P13029; by sequence model)
- Escherichia coli (strain SMS-3-5 / SECEC): katG (B1LNQ3; by sequence model)
- Escherichia coli (strain UTI89 / UPEC): katG (Q1R3X0; by sequence model)
- Escherichia coli O139:H28 (strain E24377A / ETEC): katG (A7ZUG1; by sequence model)
- Escherichia coli O157:H7: katG1 (Q7A978; by sequence model); katG2 (Q7BSW8; by sequence model)
- Escherichia coli O1:K1 / APEC: katG (A1AIC1; by sequence model)
- Escherichia coli O6:H1 (strain CFT073 / ATCC 700928 / UPEC): katG (Q8FBA9; by sequence model)
- Escherichia coli O6:K15:H31 (strain 536 / UPEC): katG (Q0TAB7; by sequence model)
- Escherichia coli O9:H4 (strain HS): katG (A8A750; by sequence model)
- Eschrichtius robustus (California gray whale) (Eschrichtius gibbosus): MB (P02177; by similarity)
- Flavobacterium johnsoniae (strain ATCC 17061 / DSM 2064 / JCM 8514 / BCRC 14874 / CCUG 350202 / NBRC 14942 / NCIMB 11054 / UW101) (Cytophaga johnsonae): katG (A5FD11; by sequence model)
- Flavobacterium psychrophilum (strain ATCC 49511 / DSM 21280 / CIP 103535 / JIP02/86): katG (A6H0C4; by sequence model)
- Francisella philomiragia subsp. philomiragia (strain ATCC 25017 / CCUG 19701 / FSC 153 / O#319-036): katG (B0TYQ6; by sequence model)
- Francisella tularensis subsp. holarctica (strain FTNF002-00 / FTA): katG (A7NDL0; by sequence model)
- Francisella tularensis subsp. holarctica (strain LVS): katG (Q2A298; by sequence model)
- Francisella tularensis subsp. holarctica (strain OSU18): katG (Q0BKW5; by sequence model)
- Francisella tularensis subsp. mediasiatica (strain FSC147): katG (B2SDI5; by sequence model)
- Francisella tularensis subsp. novicida (strain ATCC 15482 / CCUG 33449 / U112): katG (A0Q5L1; by sequence model)
- Francisella tularensis subsp. tularensis (strain FSC 198): katG (Q14IA9; by sequence model)
- Francisella tularensis subsp. tularensis (strain SCHU S4 / Schu 4): katG (Q5NGV7; by sequence model)
- Francisella tularensis subsp. tularensis (strain WY96-3418): katG (A4IZ86; by sequence model)
- Frankia casuarinae (strain DSM 45818 / CECT 9043 / HFP020203 / CcI3): katG (Q2JBP8; by sequence model)
- Galeorhinus galeus (Tope shark) (Galeorhinus australis): mb (P14397; by similarity)
- Gallus gallus (Chicken): MB (P02197; by similarity)
- Geobacillus kaustophilus (strain HTA426): katG (Q5KZ91; by sequence model)
- Geobacillus stearothermophilus (Bacillus stearothermophilus): katG (P14412; by sequence model)
- Geobacillus thermodenitrificans (strain NG80-2): katG (A4INM5; by sequence model)
- Geobacter sp. (strain M21): katG (C6DYB7; by sequence model)
- Geobacter sulfurreducens (strain ATCC 51573 / DSM 12127 / PCA): katG (Q74BE1; by sequence model)
- Gillisella ampelina (strain ATCC BAA-846 / DSM 112012 / S4) (Agrobacterium vitis): katG (B9K0G2; by sequence model)
- Globicephala melas (Long-finned pilot whale) (Globicephala melaena): MB (P02174; by similarity)
- Gloeobacter violaceus (strain ATCC 29082 / PCC 7421): katG (Q7NGW6; by sequence model)
- Gobionotothen gibberifrons (Humped rockcod) (Notothenia gibberifrons): mb (Q9DEN9; by similarity)
- Gorilla beringei (Eastern gorilla) (Gorilla gorilla beringei): MB (P02147; by similarity)
- Granulibacter bethesdensis (strain ATCC BAA-1260 / CGDNIH1): katG (Q0BRH7; by sequence model)
- Graptemys geographica (Common map turtle) (Testudo geographica): MB (P02201; by similarity)
- Hahella chejuensis (strain KCTC 2396): katG (Q2SHA6; by sequence model)
- Halalkalibacterium halodurans (strain ATCC BAA-125 / DSM 18197 / FERM 7344 / JCM 9153 / C-125) (Bacillus halodurans): katG (Q9KEE6; by sequence model)
- Halichoerus grypus (Gray seal) (Phoca grypus): MB (P68081; by similarity)
- Haloarcula marismortui (strain ATCC 43049 / DSM 3752 / JCM 8966 / VKM B-1809) (Halobacterium marismortui): katG2 (O59651; by sequence model); katG1 (Q5V0S5; by sequence model)
- Halobacterium salinarum (strain ATCC 29341 / DSM 671 / R1): katG (B0R9V8; by sequence model)
- Halobacterium salinarum (strain ATCC 700922 / JCM 11081 / NRC-1) (Halobacterium halobium): katG (O73955; by sequence model)
- Halorhodospira halophila (strain DSM 244 / SL1) (Ectothiorhodospira halophila (strain DSM 244 / SL1)): katG (A1WUH1; by sequence model)
- Hemitriakis japanica (Japanese topeshark) (Galeus japanicus): mb (P14398; by similarity)
- Herbaspirillum seropedicae: katG (A2RPW9; by sequence model)
- Herbaspirillum seropedicae (strain SmR1): katG (D8INT8)
- Heterodontus portusjacksoni (Port Jackson shark): mb (P02206; by similarity)
- Hylobates agilis (Agile gibbon): MB (P62734; by similarity)
- Hyphomonas neptunium (strain ATCC 15444): katG (Q0C0D1; by sequence model)
- Hystrix cristata (North African crested porcupine): MB (C0HJQ9; by similarity)
- Idiomarina loihiensis (strain ATCC BAA-735 / DSM 15497 / L2-TR): katG2 (Q5QWH3; by sequence model); katG1 (Q5QXC3; by sequence model)
- Indopacetus pacificus (Longman's beaked whale) (Mesoplodon pacificus): MB (Q0KIY9; by similarity)
- Inia geoffrensis (Amazon river dolphin) (Delphinus geoffrensis): MB (P02181; by similarity)
- Jannaschia sp. (strain CCS1): katG (Q28S09; by sequence model)
- Janthinobacterium sp. (strain Marseille) (Minibacterium massiliensis): katG (A6SY97; by sequence model)
- Katsuwonus pelamis (Skipjack tuna) (Scomber pelamis): mb (Q9DGI8; by similarity)
- Klebsiella pneumoniae subsp. pneumoniae (strain ATCC 700721 / MGH 78578): katG (A6T9H9; by sequence model)
- Kogia breviceps (Pygmy sperm whale) (Physeter breviceps): MB (Q0KIY5; by similarity)
- Kogia sima (Dwarf sperm whale) (Physeter simus): MB (P02184; by similarity)
- Koribacter versatilis (strain Ellin345): katG (Q1IRZ2; by sequence model)
- Lagostomus maximus (Plains viscacha): MB (P04250; by similarity)
- Lagothrix lagotricha (Brown woolly monkey) (Humboldt's woolly monkey): MB (P02154; by similarity)
- Legionella pneumophila: katG2 (Q9WXB9; by sequence model); katG1 (Q9ZGM4; by sequence model)
- Legionella pneumophila (strain Corby): katG2 (A5IA67; by sequence model); katG1 (A5IF70; by sequence model)
- Legionella pneumophila (strain Lens): katG1 (Q5WU58; by sequence model); katG2 (Q5WZY1; by sequence model)
- Legionella pneumophila (strain Paris): katG1 (Q5X2D9; by sequence model); katG2 (Q5X8J8; by sequence model)
- Legionella pneumophila subsp. pneumophila (strain Philadelphia 1 / ATCC 33152 / DSM 7513): katG1 (Q5ZSX7; by sequence model); katG2 (Q5ZZ17; by sequence model)
- Lepilemur mustelinus (Weasel sportive lemur): MB (P02169; by similarity)
- Leptospira biflexa serovar Patoc (strain Patoc 1 / ATCC 23582 / Paris): katG (B0SLJ6; by sequence model)
- Leptospira biflexa serovar Patoc (strain Patoc 1 / Ames): katG (B0SD19; by sequence model)
- Leptothrix cholodnii (strain ATCC 51168 / LMG 8142 / SP-6) (Leptothrix discophora (strain SP-6)): katG (B1Y7V8; by sequence model)
- Loxodonta africana (African elephant): MB (P02187; by similarity)
- Lutra lutra (European river otter): MB (P11343; by similarity)
- Lycaon pictus (African wild dog) (Cape hunting dog): MB (P02159; by similarity)
- Macaca fascicularis (Crab-eating macaque) (Cynomolgus monkey): MB (P02150; by similarity)
- Makaira nigricans (Atlantic blue marlin): mb (Q9DGJ1; by similarity)
- Maricaulis maris (strain MCS10) (Caulobacter maris): katG (Q0AL71; by sequence model)
- Maridesulfovibrio salexigens (strain ATCC 14822 / DSM 2638 / NCIMB 8403 / VKM B-1763) (Desulfovibrio salexigens): katG (C6C1T6; by sequence model)
- Marinobacter nauticus (strain ATCC 700491 / DSM 11845 / VT8) (Marinobacter aquaeolei): katG (A1TZH9; by sequence model)
- Marinomonas sp. (strain MWYL1): katG (A6VVN4; by sequence model)
- Megaptera novaeangliae (Humpback whale) (Balaena novaeangliae): MB (P02178; by similarity)
- Meleagris gallopavo (Wild turkey): MB (G1NJB6; by similarity)
- Meles meles (Eurasian badger): MB (P02157; by similarity)
- Mesoplodon carlhubbsi (Hubb's beaked whale): MB (P02183; by similarity)
- Mesoplodon stejnegeri (Bering sea beaked whale): MB (Q0KIY0; by similarity)
- Mesorhizobium japonicum (strain LMG 29417 / CECT 9101 / MAFF 303099) (Mesorhizobium loti (strain MAFF 303099)): katG (Q987S0; by sequence model)
- Methanoregula boonei (strain DSM 21154 / JCM 14090 / 6A8): katG (A7I6W6; by sequence model)
- Methanosarcina acetivorans (strain ATCC 35395 / DSM 2834 / JCM 12185 / C2A): katG (Q8TS34; by sequence model)
- Methanospirillum hungatei JF-1 (strain ATCC 27890 / DSM 864 / NBRC 100397 / JF-1): katG (Q2FSF4; by sequence model)
- Methylacidiphilum infernorum (isolate V4) (Methylokorus infernorum (strain V4)): katG (B3E099; by sequence model)
- Methylibium petroleiphilum (strain ATCC BAA-1232 / LMG 22953 / PM1): katG (A2SMA4; by sequence model)

Enzyme classification: EC 1.11.1.21, catalase peroxidase
Cross-references: EcoCyc RXN-8667; MetaCyc RXN-8667; KEGG R03532
Rhea entry RHEA:30275. (part 1 of 2)
